Blvra, Gsk3b, Ppara mouse PMID:27738106
Organism: Mus musculus
Type: Gene Ontology causal activity model

Activities in causal order:
1. activity of Blvra [PMID 27738106]
   directly negatively regulates (-) step 2 (Gsk3b tau-protein kinase activity) [PMID 27738106]

2. tau-protein kinase activity, enabled by Gsk3b [PMID 27738106]
   occurs in: liver [PMID 27738106]

3. activity of Blvra [PMID 27738106]
   is causally upstream of or within step 4 (peptidyl-serine phosphorylation) [PMID 27738106]

4. peptidyl-serine phosphorylation
   input: Gsk3b [PMID 27738106]

5. protein serine/threonine kinase activity, enabled by Gsk3b [PMID 27738106]
   input: Ppara [PMID 27738106]

6. protein serine/threonine kinase activity, enabled by Blvra [PMID 27738106]
   input: Gsk3b [PMID 27738106]

7. activity of Ppara [PMID 27738106]
   is causally upstream of or within protein ubiquitination [PMID 27738106]

8. activity of Ppara [PMID 27738106]
   is causally upstream of or within protein metabolic process [PMID 27738106]

9. activity of Blvra [PMID 27738106]
   is causally upstream of or within step 10 (glucose homeostasis) [PMID 27738106]

10. glucose homeostasis
   occurs in: plasma [PMID 27738106]

11. activity of Blvra [PMID 27738106]
   is causally upstream of or within step 12 (insulin metabolic process) [PMID 27738106]

12. insulin metabolic process
   occurs in: plasma [PMID 27738106]

13. activity of Blvra [PMID 27738106]
   is causally upstream of or within step 14 (glycogen metabolic process) [PMID 27738106]

14. glycogen metabolic process
   occurs in: liver [PMID 27738106]

15. activity of Blvra [PMID 27738106]
   is causally upstream of or within step 16 (lipid metabolic process) [PMID 27738106]

16. lipid metabolic process
   occurs in: liver [PMID 27738106]

17. activity of Blvra [PMID 27738106]
   is causally upstream of or within step 18 (insulin receptor signaling pathway) [PMID 27738106]

18. insulin receptor signaling pathway
   occurs in: liver [PMID 27738106]

19. activity of Blvra [PMID 27738106]
   is causally upstream of or within protein phosphorylation [PMID 27738106]

20. activity of Blvra [PMID 27738106]
   is causally upstream of or within gene expression [PMID 27738106]

21. activity of Blvra [PMID 27738106]
   is causally upstream of or within step 22 (regulation of catalytic activity) [PMID 27738106]

22. regulation of catalytic activity
   occurs in: liver [PMID 27738106]

Gene products: Blvra, Gsk3b, Ppara